iCstr1115FB23 (BioModels MODEL2304270002): Fatty acid elongation
Organism: Corynebacterium striatum
19 reactions and 7 genes.

reaction | equation | compartment | EC | gene rule | PMID
FACOAE160: Fatty-acid-CoA thioesterase (hexadecanoate) | H2O + Palmitoyl-CoA (n-C16:0CoA) → CoA + H+ + Hexadecanoate (n-C16:0) | default | 3.1.2.2, 3.1.2.22 | I6I72_RS09560 [I6I72_09560] or I6I72_RS13045 [I6I72_13045] | -
ECOAH2: 3-hydroxyacyl-CoA dehydratase (3-hydroxyhexanoyl-CoA) | (S)-3-Hydroxyhexanoyl-CoA ⇌ H2O + Trans-Hex-2-enoyl-CoA | default | 4.2.1.17, 4.2.1.74 | I6I72_RS08000 [I6I72_08000] or I6I72_RS02450 [I6I72_02450] | -
ECOAH3: 3-hydroxyacyl-CoA dehydratase (3-hydroxyoctanoyl-CoA) | (S)-3-Hydroxyoctanoyl-CoA ⇌ H2O + Trans-Oct-2-enoyl-CoA | default | 4.2.1.17, 4.2.1.74 | I6I72_RS08000 [I6I72_08000] or I6I72_RS02450 [I6I72_02450] | -
ECOAH4: 3-hydroxyacyl-CoA dehydratase (3-hydroxydecanoyl-CoA) | (S)-3-Hydroxydecanoyl-CoA ⇌ Trans-Dec-2-enoyl-CoA + H2O | default | 4.2.1.17, 4.2.1.74 | I6I72_RS08000 [I6I72_08000] or I6I72_RS02450 [I6I72_02450] | -
ECOAH5: 3-hydroxyacyl-CoA dehydratase (3-hydroxydodecanoyl-CoA) | (S)-3-Hydroxydodecanoyl-CoA ⇌ Trans-Dodec-2-enoyl-CoA + H2O | default | 4.2.1.17, 4.2.1.74 | I6I72_RS08000 [I6I72_08000] or I6I72_RS02450 [I6I72_02450] | -
ECOAH6: 3-hydroxyacyl-CoA dehydratase (3-hydroxytetradecanoyl-CoA) | (S)-3-Hydroxytetradecanoyl-CoA ⇌ H2O + Trans-Tetradec-2-enoyl-CoA | default | 4.2.1.17, 4.2.1.74 | I6I72_RS08000 [I6I72_08000] or I6I72_RS02450 [I6I72_02450] | -
ECOAH7: 3-hydroxyacyl-CoA dehydratase (3-hydroxyhexadecanoyl-CoA) | (S)-3-Hydroxyhexadecanoyl-CoA ⇌ H2O + Trans-Hexadec-2-enoyl-CoA | default | 4.2.1.17, 4.2.1.74 | I6I72_RS08000 [I6I72_08000] or I6I72_RS02450 [I6I72_02450] | -
HACD2: 3-hydroxyacyl-CoA dehydrogenase (3-oxohexanoyl-CoA) | 3-Oxohexanoyl-CoA + H+ + NADH ⇌ (S)-3-Hydroxyhexanoyl-CoA + NAD+ | default | 1.1.1.211, 1.1.1.35 | I6I72_RS07985 [I6I72_07985] or I6I72_RS13870 [I6I72_03820] | -
HACD2i: 3-hydroxyacyl-CoA dehydrogenase (3-oxohexanoyl-CoA) | (S)-3-Hydroxyhexanoyl-CoA + NAD+ → 3-Oxohexanoyl-CoA + H+ + NADH | default | 1.1.1.211, 1.1.1.35 | I6I72_RS02425 [I6I72_02425] | -
HACD3: 3-hydroxyacyl-CoA dehydrogenase (3-oxooctanoyl-CoA) | 3-Oxooctanoyl-CoA + H+ + NADH ⇌ (S)-3-Hydroxyoctanoyl-CoA + NAD+ | default | 1.1.1.211, 1.1.1.35 | I6I72_RS07985 [I6I72_07985] or I6I72_RS13870 [I6I72_03820] | -
HACD3i: 3-hydroxyacyl-CoA dehydrogenase (3-oxooctanoyl-CoA) | (S)-3-Hydroxyoctanoyl-CoA + NAD+ → 3-Oxooctanoyl-CoA + H+ + NADH | default | 1.1.1.211, 1.1.1.35 | I6I72_RS02425 [I6I72_02425] | -
HACD4: 3-hydroxyacyl-CoA dehydrogenase (3-oxodecanoyl-CoA) | 3-Oxodecanoyl-CoA + H+ + NADH ⇌ (S)-3-Hydroxydecanoyl-CoA + NAD+ | default | 1.1.1.211, 1.1.1.35 | I6I72_RS07985 [I6I72_07985] or I6I72_RS13870 [I6I72_03820] | -
HACD4i: 3-hydroxyacyl-CoA dehydrogenase (3-oxodecanoyl-CoA) | (S)-3-Hydroxydecanoyl-CoA + NAD+ → 3-Oxodecanoyl-CoA + H+ + NADH | default | 1.1.1.211, 1.1.1.35 | I6I72_RS02425 [I6I72_02425] | -
HACD5: 3-hydroxyacyl-CoA dehydrogenase (3-oxododecanoyl-CoA) | 3-Oxododecanoyl-CoA + H+ + NADH ⇌ (S)-3-Hydroxydodecanoyl-CoA + NAD+ | default | 1.1.1.211, 1.1.1.35 | I6I72_RS07985 [I6I72_07985] or I6I72_RS13870 [I6I72_03820] | -
HACD5i: 3-hydroxyacyl-CoA dehydrogenase (3-oxododecanoyl-CoA) | (S)-3-Hydroxydodecanoyl-CoA + NAD+ → 3-Oxododecanoyl-CoA + H+ + NADH | default | 1.1.1.211, 1.1.1.35 | I6I72_RS02425 [I6I72_02425] | -
HACD6: 3-hydroxyacyl-CoA dehydrogenase (3-oxotetradecanoyl-CoA) | 3-Oxotetradecanoyl-CoA + H+ + NADH ⇌ (S)-3-Hydroxytetradecanoyl-CoA + NAD+ | default | 1.1.1.211, 1.1.1.35 | I6I72_RS07985 [I6I72_07985] or I6I72_RS13870 [I6I72_03820] | -
HACD6i: 3-hydroxyacyl-CoA dehydrogenase (3-oxotetradecanoyl-CoA) | (S)-3-Hydroxytetradecanoyl-CoA + NAD+ → 3-Oxotetradecanoyl-CoA + H+ + NADH | default | 1.1.1.211, 1.1.1.35 | I6I72_RS02425 [I6I72_02425] | -
HACD7: 3-hydroxyacyl-CoA dehydrogenase (3-oxohexadecanoyl-CoA) | 3-Oxohexadecanoyl-CoA + H+ + NADH ⇌ (S)-3-Hydroxyhexadecanoyl-CoA + NAD+ | default | 1.1.1.211, 1.1.1.35 | I6I72_RS07985 [I6I72_07985] or I6I72_RS13870 [I6I72_03820] | -
HACD7i: 3-hydroxyacyl-CoA dehydrogenase (3-oxohexadecanoyl-CoA) | (S)-3-Hydroxyhexadecanoyl-CoA + NAD+ → 3-Oxohexadecanoyl-CoA + H+ + NADH | default | 1.1.1.211, 1.1.1.35 | I6I72_RS02425 [I6I72_02425] | -